MNXR99079: Fructose 6 phosphate transport via phosphate antiport

Reaction: beta-D-fructose 6-phosphate [side 1] + 2 phosphate [side 2] = beta-D-fructose 6-phosphate [side 2] + 2 phosphate [side 1]
Mass and charge balanced. Transport between compartments.

The same reaction in each source database:
- BiGG F6Pt6_2 (Fructose 6 phosphate transport via phosphate antiport): D-Fructose 6-phosphate [cytosol] + 2 Phosphate [extracellular] = 2 Phosphate [cytosol] + D-Fructose 6-phosphate [extracellular]
- BiGG F6Pt6_2pp (Fructose-6-phosphate transport via phosphate antiport (periplasm)): D-Fructose 6-phosphate [cytosol] + 2 Phosphate [periplasm] = 2 Phosphate [cytosol] + D-Fructose 6-phosphate [periplasm]
- ModelSEED rxn05554 (Fructose-6-phosphate transport via phosphate antiport; F6Pt6_i2): 2 Phosphate [inside] + D-fructose-6-phosphate [outside] = 2 Phosphate [outside] + D-fructose-6-phosphate [inside]
- ModelSEED rxn08431 (Fructose-6-phosphate transport via phosphate antiport (periplasm); Fructose-6-phosphate transport via phosphate antiport): 2 Phosphate [inside] + D-fructose-6-phosphate [outside] = 2 Phosphate [outside] + D-fructose-6-phosphate [inside]
